RNF144A: pathway-derived functional interactions
Reactome functional interaction network. Organism: Homo sapiens.

RNF144A acts on and is acted on by [catalysis, same complex, shared input] RPS27A, UBA52, UBB, UBC, UBE2L3.
RNF144A is functionally linked, without direction, to [same complex, shared input] PRKDC.